MNXR141670: tryptophan 5-monooxygenase

Reaction: 5,6,7,8-tetrahydrobiopterin (MNXM1364258) + O2 (MNXM735438) + L-tryptophan (MNXM741553) = (6R)-L-erythro-6,7-dihydrobiopterin (MNXM730235) + 5-hydroxy-L-tryptophan (MNXM730546) + H2O (WATER)
Mass and charge balanced.
Compounds:
- 5,6,7,8-tetrahydrobiopterin (MNXM1364258; chebi:15372), C9H15N5O3, charge 0, SMILES CC(O)C(O)C1CNC2=C(N1)C(=O)NC(N)=N2
- O2 (MNXM735438; chebi:15379), O2, charge 0, SMILES O=O
- L-tryptophan (MNXM741553; chebi:57912), C11H12N2O2, charge 0, SMILES [NH3+][C@@H](CC1=CNC2=C1C=CC=C2)C(=O)[O-]
- (6R)-L-erythro-6,7-dihydrobiopterin (MNXM730235; chebi:43120), C9H13N5O3, charge 0, SMILES C[C@H](O)[C@H](O)[C@H]1CNC2=NC(N)=NC(=O)C2=N1
- 5-hydroxy-L-tryptophan (MNXM730546; chebi:58266), C11H12N2O3, charge 0, SMILES [NH3+][C@@H](CC1=CNC2=C1C=C(O)C=C2)C(=O)[O-]
- H2O (WATER; mnx:WATER), H2O, charge 0, SMILES [H]O[H]
EC numbers: 1.14.16.4 (tryptophan 5-monooxygenase)

The same reaction in each source database:
- SABIO-RK 1900: L-Tryptophan + O2 + Tetrahydrobiopterin = H2O + 6,7-Dihydrobiopterin + 5-Hydroxy-L-tryptophan
